Reaction: S-adenosyl-L-homocysteine (MNXM1102167) + N-methyltryptamine (MNXM12404) + 2 H(+) (MNXM1) = (S)-S-adenosyl-L-methionine (MNXM1363766) + tryptamine (MNXM806)
Mass and charge balanced.
Compounds:
- S-adenosyl-L-homocysteine (MNXM1102167; chebi:57856), C14H20N6O5S, charge 0, SMILES NC1=NC=NC2=C1N=CN2[C@@H]1O[C@H](CSCC[C@H]([NH3+])C(=O)[O-])[C@@H](O)[C@H]1O
- N-methyltryptamine (MNXM12404; chebi:28136), C11H14N2, charge 0, SMILES CNCCC1=CNC2=C1C=CC=C2
- H(+) (MNXM1; mnx:PROTON), H, charge 1, SMILES [H+]
- (S)-S-adenosyl-L-methionine (MNXM1363766; chebi:142094), C15H23N6O5S, charge 1, SMILES C[S@@+](CC[C@H]([NH3+])C(=O)[O-])C[C@H]1O[C@@H](N2C=NC3=C2N=CN=C3N)[C@H](O)[C@@H]1O
- tryptamine (MNXM806; chebi:57887), C10H13N2, charge 1, SMILES [NH3+]CCC1=CNC2=CC=CC=C12

The same reaction in each source database:
- SABIO-RK: S-Adenosyl-L-methionine + Tryptamine = S-Adenosyl-L-homocysteine + N-Methyltryptamine

Names: amine N-methyltransferase
EC numbers: 2.1.1.49 (amine N-methyltransferase)
Source identifiers: SABIO-RK 2148
MetaNetX MNXR195677
